L-cysteinyl-[PqsC protein] (cpd42304) in ModelSEED biochemistry

Formed in:
- H+ + (2-aminobenzoyl)acetate + S-octanoyl-L-cysteinyl-[PqsC protein] <=> CO2 + 1-(2-aminophenyl)decane-1,3-dione + L-cysteinyl-[PqsC protein] (rxn52951)
Consumed in:
- Octanoyl-CoA + L-cysteinyl-[PqsC protein] <=> CoA + S-octanoyl-L-cysteinyl-[PqsC protein] (rxn52950)